microRNA: hsa-miR-138-5p
Species: Homo sapiens
Database: DIANA-TarBase

Experimentally supported targets (127):
NUFIP2, SMAD3, ATXN2L, SLC3A2, DRC11L, BIRC6, TET2, PEDS1-UBE2V1, IKZF2, ZNF44, EFR3A, QKI, AGO2, USP33, APH1A, LRRC8A, APOL2, HDLBP, CTNNAL1, EPAS1, TYK2, PTGES, TPM1, PFKP, SRM,
DDX1, BPNT2, EMC7, COL12A1, CYB5D1, AHNAK, RPS29, RPL32, CDCA4, UBE2R2, FOSL1, KLHL18, PI4KA, SPG11, MARF1, TRAM1, TNRC6A, ZFHX2, PHLDB1, GM2A, NEDD9, SIRT1, PDE4B, FAM135A, RARA,
JAZF1, SRSF9, PPTC7, EEF2K, KRIT1, DYNLT1, RPN1, DSE, CDCP1, SYNE3, SPRTN, NTN4, DLC1, GNL1, CAPN2, SPTBN1, ZNF217, MRC2, EIF4G1, PHB1, PHF12, OTUD4, PCGF3, ZNF281, GPATCH2L,
LONP2, PLCG1, PARD6G-AS1, GNAI2, SRRM2, TRPC4AP, UPF1, KHSRP, POU2F2, PHC3, ZEB2, ENPP2, JADE1, RRM1, APLP2, RIF1, GOLGA4, KYNU, PPT1, TUBB4B, ELL2, SMARCD1, ARID3A, LRP1, CEP350,
BRPF3, CD44, DYNC1H1, HES1, EIF3K, ZNF264, COX7A2L, BAZ1B, SACK1H, CDK12, NR2F2, H2BC11, COPA, CHD4, NPTXR, PTBP3, NONO, LRCH1, HMGA1, ICAM1, H3-3B, SH2D3C, TENM2, PNRC1, MYO1G,
ZMIZ2, EIF4EBP1
